Equation: hydrogenobyrinate a,c-diamide + Co(2+) + ATP + H2O = cob(II)yrinate a,c diamide + ADP + phosphate + 5 H(+)
Left side:
- hydrogenobyrinate a,c-diamide [hydrogenobyrinic acid a,c-diamide(2−)]: CHEBI:77874; formula C45H60N6O12, charge -2; SMILES C/C1=C2/[NH+]=C(/C=C3\[NH+]=C(/C(C)=C4\N[C@@](C)([C@@H]5[NH+]=C1[C@](C)(CCC(=O)[O-])[C@H]5CC(=O)[O-])[C@@](C)(CC(N)=O)[C@@H]4CCC(=O)[O-])[C@@](C)(CC(N)=O)[C@@H]3CCC(=O)[O-])C(C)(C)[C@@H]2CCC(=O)[O-]
- Co(2+) [cobalt(2+)]: CHEBI:48828; formula Co, charge 2; SMILES [Co+2]
- ATP [ATP(4−)]: CHEBI:30616; formula C10H12N5O13P3, charge -4; SMILES Nc1ncnc2c1ncn2[C@@H]1O[C@H](COP(=O)([O-])OP(=O)([O-])OP(=O)([O-])[O-])[C@@H](O)[C@H]1O
- H2O [water]: CHEBI:15377; formula H2O, charge 0; SMILES O
Right side:
- cob(II)yrinate a,c diamide [cob(II)yrinic acid a,c diamide(4−)]: CHEBI:58537; formula C45H56CoN6O12, charge -4; SMILES CC1=C2N3[C@H]([C@H](CC(=O)[O-])[C@@]2(C)CCC(=O)[O-])[C@]2(C)[N+]4=C(C(C)=C5[N+]6=C(C=C7[N+](=C1[C@@H](CCC(=O)[O-])C7(C)C)[Co-2]364)[C@@H](CCC(=O)[O-])[C@]5(C)CC(N)=O)[C@@H](CCC(=O)[O-])[C@]2(C)CC(N)=O
- ADP [ADP(3−)]: CHEBI:456216; formula C10H12N5O10P2, charge -3; SMILES Nc1ncnc2c1ncn2[C@@H]1O[C@H](COP(=O)([O-])OP(=O)([O-])[O-])[C@@H](O)[C@H]1O
- phosphate [hydrogenphosphate]: CHEBI:43474; formula HO4P, charge -2; SMILES O=P([O-])([O-])O
- 5 x H(+) [hydron]: CHEBI:15378; formula H, charge 1; SMILES [H+]
Reaction SMILES (left to right): C/C1=C2/[NH+]=C(/C=C3\[NH+]=C(/C(C)=C4\N[C@@](C)([C@@H]5[NH+]=C1[C@](C)(CCC(=O)[O-])[C@H]5CC(=O)[O-])[C@@](C)(CC(N)=O)[C@@H]4CCC(=O)[O-])[C@@](C)(CC(N)=O)[C@@H]3CCC(=O)[O-])C(C)(C)[C@@H]2CCC(=O)[O-].[Co+2].NC1=NC=NC2=C1N=CN2[C@@H]1O[C@H](COP(=O)([O-])OP(=O)([O-])OP(=O)([O-])[O-])[C@@H](O)[C@H]1O.[H]O[H]>>C/C1=C2/N3[C@H]([C@H](CC(=O)[O-])[C@@]2(C)CCC(=O)[O-])[C@]2(C)/[N+]4=C(C(/C)=C5\[N+]6=C(/C=C7\[N+](=C1[C@@H](CCC(=O)[O-])C7(C)C)[Co-2]364)[C@@H](CCC(=O)[O-])[C@]5(C)CC(N)=O)\[C@@H](CCC(=O)[O-])[C@]2(C)CC(N)=O.NC1=NC=NC2=C1N=CN2[C@@H]1O[C@H](COP(=O)([O-])OP(=O)([O-])[O-])[C@@H](O)[C@H]1O.O=P([O-])([O-])O.[H+].[H+].[H+].[H+].[H+]
Status: approved, chemically balanced.

Enzymes curated in Swiss-Prot (4 proteins, 2 organisms):
- Pseudomonas aeruginosa (strain ATCC 15692 / DSM 22644 / CIP 104116 / JCM 14847 / LMG 12228 / 1C / PRS 101 / PAO1): cobN (Q9HZQ3)
- Sinorhizobium sp: cobN (P29929); cobS (P29933); cobT (P29934)

Literature: PMID:12195810, PMID:1429466

Enzyme classification: EC 6.6.1.2, cobaltochelatase
Gene Ontology function: GO:0051116 cobaltochelatase activity
Cross-references: MetaCyc R342-RXN; KEGG R05227
Rhea entry RHEA:15341.
